Lesiczka2024 - Genome-scale Metabolic Model Midichloria mitochondrii (BioModels MODEL2404170001): Folate biosynthesis
Organism: Candidatus Midichloria mitochondrii
9 reactions and 8 genes.
The model assigns no subsystems; reactions are grouped by the KEGG pathway of their KEGG reaction, so a group may be only a fragment of its pathway.

reaction | equation | compartment | EC | gene rule | PMID
4-aminobenzoate synthase | 4-amino-4-deoxychorismate → 4-Aminobenzoate + H+ + Pyruvate | cytosol | 4.1.3.38 | Ir9_Mm_00514 or Ir9_Mm_01336 | -
Dihydropteroate synthase | 4-Aminobenzoate + 6-hydroxymethyl-dihydropterin pyrophosphate → Dihydropteroate + Diphosphate | cytosol | 2.5.1.15 | Ir9_Mm_01347 | -
Dihydrofolate synthase | ATP + Dihydropteroate + L-Glutamate → ADP + 7,8-Dihydrofolate + H+ + Phosphate | cytosol | 6.3.2.12, 6.3.2.17 | Ir9_Mm_00615 | -
Dihydrofolate reductase | 7,8-Dihydrofolate + H+ + NADPH ⇌ NADP+ + 5,6,7,8-Tetrahydrofolate | cytosol | 1.5.1.3 | - | -
Dihydroneopterin triphosphate pyrophosphatase | 2-Amino-4-hydroxy-6-(erythro-1,2,3-trihydroxypropyl)dihydropteridine triphosphate + H2O → Dihydroneopterin monophosphate + H+ + Diphosphate | cytosol | 3.6.1.67 | Ir9_Mm_00340 or Ir9_Mm_00854 | -
Dihydroneopterin monophosphate dephosphorylase | Dihydroneopterin monophosphate + H2O → Dihydroneopterin + Phosphate | cytosol | 3.6.1.- | Ir9_Mm_00340 or Ir9_Mm_00854 | -
Dihydroneopterin aldolase reversible | Dihydroneopterin ⇌ 6-hydroxymethyl dihydropterin + Glycolaldehyde | cytosol | 4.1.2.25 | Ir9_Mm_00005 | -
6-hydroxymethyl-dihydropterin pyrophosphokinase | 6-hydroxymethyl dihydropterin + ATP → 6-hydroxymethyl-dihydropterin pyrophosphate + AMP + H+ | cytosol | 2.7.6.3 | Ir9_Mm_01346 | -
6-pyruvoyltetrahydropterin synthase | 2-Amino-4-hydroxy-6-(erythro-1,2,3-trihydroxypropyl)dihydropteridine triphosphate → 6-Pyruvoyl-5,6,7,8-tetrahydropterin + Inorganic triphosphate | cytosol | 4.2.3.12 | Ir9_Mm_00615 | -